Type: synthetic organic

Targets:
NOP receptor [OPRL1] (agonist, partial agonist, selective; pEC50 8.4; human; PMID 37883189)
NOP receptor [OPRL1] (agonist, partial agonist, selective; pKi 8.5; human; PMID 37883189)

Ligand: sunobinop